MNXR204189: reaction in the MetaNetX namespace

Reaction: D-glucuronate + alpha-Hydroxyalprazolam = Alpha-Hydroxyalprazolam Glucuronide + H2O
Mass and charge balanced.
Compounds:
- D-glucuronate (MNXM1105765; chebi:58720), C6H9O7, charge -1, SMILES O=C([O-])[C@H]1OC(O)[C@H](O)[C@@H](O)[C@@H]1O
- alpha-Hydroxyalprazolam (MNXM119736; chebi:192657), C17H13ClN4O, charge 0, SMILES OCC1=NN=C2CN=C(C3=CC=CC=C3)C3=C(C=CC(Cl)=C3)N12
- Alpha-Hydroxyalprazolam Glucuronide (MNXM1560558; vmhM:alpz_aoh_glc), C23H20ClN4O7, charge -1, SMILES O=C([O-])[C@H]1O[C@@H](OCC2=NN=C3CN=C(C4=CC=CC=C4)C4=C(C=CC(Cl)=C4)N32)[C@H](O)[C@@H](O)[C@@H]1O
- H2O (WATER; mnx:WATER), H2O, charge 0, SMILES [H]O[H]

The same reaction in each source database:
- VMH ALPZ_AOH_GLC_GLCAASE: Water + Alpha-Hydroxyalprazolam Glucuronide => D-glucuronate + Alpha-Hydroxyalprazolam
- VMH ALPZ_AOH_GLC_GLCAASEe: Water + Alpha-Hydroxyalprazolam Glucuronide => D-glucuronate + Alpha-Hydroxyalprazolam
- VMH ALPZ_AOH_GLC_GLCAASEepp: Water + Alpha-Hydroxyalprazolam Glucuronide => D-glucuronate + Alpha-Hydroxyalprazolam
